PRPS2 (Homo sapiens): relations recorded in PhosphoSitePlus

PRPS2 has its phosphorylation controlled by LATS1 [PMID 34465890]; LATS2 [PMID 34465890]; PRKAA1 [PMID 20068231, 20833797, 20860994, 23312004, 29074724]; TBK1 [PMID 34343500].